Relations of Homo sapiens 1D-myo-inositol 4-phosphate(2-) in Recon X, through Pathway Commons
The pairs below are inferred automatically from reactions and complexes. Any citations are for those, not for the pair itself.

1D-myo-inositol 4-phosphate(2-) is produced from 1D-myo-inositol 1,4-bisphosphate(4-) [PMID 2906139, 8390685].
1D-myo-inositol 4-phosphate(2-) is used to produce myo-inositol [PMID 1377913, 2906139, 9322233].